A mathematical model

Component wal_environment
  values: C_m = 1 microF per cm2, gam = 4.8, R_a = 150 ohm cm2, tsi = 1e-06 centi metre, tsi2 = 0.0025 centi metre, tsi3 = 0.0005 centi metre, FF = 96485 C per mol, tau_K = 350 millisecond, tau_Na = 350 millisecond, f_T = 0.0032, tau_K2 = 21875 millisecond, tau_K3 = 21875 millisecond, tau_Na2 = 21875 millisecond, I_K_rest = 1.02 microA per cm2, I_Na_rest = -1.29 microA per cm2, alpha_h_bar = 0.0081 per millisecond, alpha_m_bar = 0.288 per millisecond per millivolt, alpha_n_bar = 0.0131 per millisecond per millivolt, beta_h_bar = 4.38 per millisecond, beta_m_bar = 1.38 per millisecond, beta_n_bar = 0.067 per millisecond, V_m = -46 millivolt, V_n = -40 millivolt, V_h = -45 millivolt, V_a = 70 millivolt, V_S_inf = -78 millivolt, V_h_K_inf = -40 millivolt, A_a = 150 millivolt, A_S_inf = 5.8 millivolt, A_h_K_inf = 7.5 millivolt, K_alpha_h = 14.7 millivolt, K_beta_h = 9 millivolt, K_alpha_m = 10 millivolt, K_alpha_n = 7 millivolt, K_beta_m = 18 millivolt, K_beta_n = 40 millivolt, RR = 8314.41 milliJ per degreeK per mol, TT = 293 degreeK, g_Cl_bar = 19.65 milliS per cm2, g_K_bar = 64.8 milliS per cm2, g_Na_bar = 804 milliS per cm2, G_K = 11.1 milliS per cm2, del = 0.4, K_K = 950 milliM2, K_S = 1 milliM2, K_m_K = 1 milliM, K_m_Na = 13 milliM, S_i = 10 milliM, J_NaK_bar = 0.00175 micro mol per cm2 per second, V_tau = 90 millivolt, vS = -79.0006 millivolt, vT = -79.0006 millivolt, K_t = 10.5759 milliM, K_i = 150.69 milliM, K_e = 6.87573 milliM, K_b = 6.87573 milliM, Na_i = 9.75389 milliM, Na_t = 142.892 milliM, Na_e = 147.572 milliM, eta_Cl = 0.1, eta_IR = 1, eta_DR = 0.45, eta_Na = 0.1, eta_NaK = 0.1, stim_start = 0 millisecond, stim_end = 7.2e+06 millisecond, stim_period = 10000 millisecond, stim_duration = 0.5 millisecond, stim_amplitude = 150 microA per cm2
  I_T = 1000 / 1 * (vS - vT) / R_a
  d(vS)/dtime = (-(I_ionic_s + I_T)) / C_m
  d(vT)/dtime = (-(I_ionic_t - I_T / gam)) / C_m
  I_ionic_s = I_Cl + I_IR + I_DR + I_Na + I_NaK + I_Ca + I_bCa + I_NaCa + I_pCa + -I_HH
  I_ionic_t = I_Cl_t + I_IR_t + I_DR_t + I_Na_t + I_NaK_t + I_Ca_t + I_bCa_t + I_NaCa_t + I_pCa_t
  d(K_i)/dtime = 1 * ((-f_T) * (I_IR_t + I_DR_t + I_K_rest + (-2) * I_NaK_t) / (1000 / 1 * FF * tsi) - (I_IR + I_DR + I_K_rest + (-2) * I_NaK) / (1000 / 1 * FF * tsi2))
  d(K_t)/dtime = 1 * ((I_IR_t + I_DR_t + I_K_rest + (-2) * I_NaK_t) / (1000 / 1 * FF * tsi) - (K_t - K_e) / tau_K)
  d(K_e)/dtime = 1 * ((I_IR + I_DR + I_K_rest + (-2) * I_NaK) / (1000 / 1 * FF * tsi3) + (K_t - K_e) / tau_K2 + (K_b - K_e) / tau_K3)
  d(Na_i)/dtime = (-f_T) * (I_Na_t + I_Na_rest + 3 * I_NaK_t) / (1000 / 1 * FF * tsi) - (I_Na + I_Na_rest + 3 * I_NaK) / (1000 / 1 * FF * tsi2)
  d(Na_t)/dtime = (I_Na_t + I_Na_rest + 3 * I_NaK_t) / (1000 / 1 * FF * tsi) - (Na_t - Na_e) / tau_Na
  d(Na_e)/dtime = (I_Na + I_Na_rest + 3 * I_NaK) / (1000 / 1 * FF * tsi3) + (Na_t - Na_e) / tau_Na2
  E_K = RR * TT / FF * ln(K_e / K_i)
  E_K_t = RR * TT / FF * ln(K_t / K_i)
  Cl_i = 156.5 / (5 + exp((-FF) * E_K / (RR * TT)))
  Cl_o = 156.5 - 5 * Cl_i
  Cl_i_t = 156.5 / (5 + exp((-FF) * E_K_t / (RR * TT)))
  Cl_o_t = 156.5 - 5 * Cl_i_t
  J_K = vS * (K_i - K_e * exp((-1) * FF * vS / (RR * TT))) / (1 - exp((-1) * FF * vS / (RR * TT)))
  J_K_t = vT * (K_i - K_t * exp((-1) * FF * vT / (RR * TT))) / (1 - exp((-1) * FF * vT / (RR * TT)))
  I_HH = {stim_amplitude if time >= stim_start and time <= stim_end and time - stim_start - floor((time - stim_start) / stim_period) * stim_period <= stim_duration; otherwise 0}
Component sarco_Cl_channel
  a = 1 / (1 + exp((vS - V_a) / A_a))
  J_Cl = vS * (Cl_i - Cl_o * exp(FF * vS / (RR * TT))) / (1 - exp(FF * vS / (RR * TT)))
  g_Cl = g_Cl_bar * a^4
  I_Cl = g_Cl * J_Cl / 45
Component sarco_IR_channel
  K_R = K_e * exp((-del) * E_K * FF / (RR * TT))
  g_IR_bar = G_K * K_R^2 / (K_K + K_R^2)
  y = 1 - (1 + K_S * (1 + K_R^2 / K_K) / (S_i^2 * exp(2 * (1 - del) * vS * FF / (RR * TT))))^(-1)
  g_IR = g_IR_bar * y
  Piecewise_Val = {1 if J_K > 0; otherwise 0}
  I_IR = g_IR * Piecewise_Val * J_K / 50
Component sarco_DR_channel
  values: n = 0.0108657, h_K = 0.993341
  alpha_n = alpha_n_bar * (vS - V_n) / (1 - exp((-(vS - V_n)) / K_alpha_n))
  beta_n = beta_n_bar * exp((-(vS - V_n)) / K_beta_n)
  h_K_inf = 1 / (1 + exp((vS - V_h_K_inf) / A_h_K_inf))
  tau_h_K = 1000 * exp((-(vS + 40)) / 25.75)
  d(n)/dtime = alpha_n * (1 - n) - beta_n * n
  d(h_K)/dtime = (h_K_inf - h_K) / tau_h_K
  g_DR = g_K_bar * n^4 * h_K
  I_DR = g_DR * J_K / 50
Component sarco_Na_channel
  values: m = 0.0404575, h = 0.455242, S = 0.540748
  alpha_h = alpha_h_bar * exp((-(vS - V_h)) / K_alpha_h)
  beta_h = beta_h_bar / (1 + exp((-(vS - V_h)) / K_beta_h))
  alpha_m = alpha_m_bar * (vS - V_m) / (1 - exp((-(vS - V_m)) / K_alpha_m))
  beta_m = beta_m_bar * exp((-(vS - V_m)) / K_beta_m)
  S_inf = 1 / (1 + exp((vS - V_S_inf) / A_S_inf))
  tau_S = 8571 / (0.2 + 5.65 * ((vS + V_tau) / 100)^2)
  J_Na = vS * (Na_i - Na_e * exp((-1) * FF * vS / (RR * TT))) / (1 - exp((-1) * FF * vS / (RR * TT)))
  d(m)/dtime = alpha_m * (1 - m) - beta_m * m
  d(h)/dtime = alpha_h * (1 - h) - beta_h * h
  d(S)/dtime = (S_inf - S) / tau_S
  g_Na = g_Na_bar * m^3 * h * S
  I_Na = g_Na * J_Na / 75
Component sarco_NaK_channel
  sig = 1 / 7 * (exp(Na_e / 67.3) - 1)
  f1 = (1 + 0.12 * exp((-0.1) * vS * FF / (RR * TT)) + 0.04 * sig * exp((-vS) * FF / (RR * TT)))^(-1)
  I_NaK_bar = FF * J_NaK_bar / ((1 + K_m_K / K_e)^2 * (1 + K_m_Na / Na_i)^3)
  I_NaK = I_NaK_bar * f1
Component sarco_Ca_channel
  values: g_Ca0 = 0 milliS per cm2, E_Ca = 50 millivolt, d = 0.00804834, S = 70 millivolt
  d_infinity = 1 / (1 + exp((-24.6 - vS) / 11.3))
  tau_d = 80 * 1 / cosh((-0.031) * (vS + 37.1))
  alpha_d = d_infinity / tau_d
  beta_d = (1 - d_infinity) / tau_d
  d(d)/dtime = alpha_d * (1 - d) - beta_d * d
  f_inf = 1 / (1 + exp((vS + S) / 7))
  g_Ca = 1.25 * g_Ca0 * vS * 1 / (exp(0.117 * vS) - 1)
  I_Ca = g_Ca * d^2 * f_inf * (vS - E_Ca)
Component sarco_Ca_background
  values: g_bca = 0 milliS per cm2
  I_bCa = g_bca * (vS - E_Ca)
Component sarco_Na_Ca_exchanger
  values: k_NaCa = 1e-05 microA per cm2, n_NaCa = 3, d_NaCa = 0, gamma = 0.2, Ca_o = 2 milliM
  I_NaCa = k_NaCa * (exp(gamma * (n_NaCa - 2) * vS * FF / (RR * TT)) * Na_i^n_NaCa * Ca_o - exp((gamma - 1) * (n_NaCa - 2) * vS * FF / (RR * TT)) * Na_e^n_NaCa * Ca_2 / 1000) / ((1 + d_NaCa * (Ca_2 / 1000 * Na_e^n_NaCa + Ca_o * Na_i^n_NaCa)) * (1 + Ca_2 / (1000 * 0.0069)))
Component sarco_Ca_pump
  values: i_CaP_max = 0.009509 microA per cm2, k_CaP = 0.0002 milliM
  I_pCa = i_CaP_max * Ca_2 / 1000 / (Ca_2 / 1000 + k_CaP)
Component t_Cl_channel
  a_t = 1 / (1 + exp((vT - V_a) / A_a))
  J_Cl_t = vT * (Cl_i_t - Cl_o_t * exp(FF * vT / (RR * TT))) / (1 - exp(FF * vT / (RR * TT)))
  g_Cl_t = g_Cl_bar * a_t^4
  I_Cl_t = 0 * eta_Cl * g_Cl_t * J_Cl_t / 45
Component t_IR_channel
  K_R_t = K_t * exp((-del) * E_K_t * FF / (RR * TT))
  g_IR_bar_t = G_K * K_R_t^2 / (K_K + K_R_t^2)
  y_t = 1 - (1 + K_S * (1 + K_R_t^2 / K_K) / (S_i^2 * exp(2 * (1 - del) * vT * FF / (RR * TT))))^(-1)
  g_IR_t = g_IR_bar_t * y_t
  I_IR_t = 0 * eta_IR * g_IR_t * J_K_t / 50
Component t_DR_channel
  values: n_t = 0.0108657, h_K_t = 0.994514
  alpha_n_t = alpha_n_bar * (vT - V_n) / (1 - exp((-(vT - V_n)) / K_alpha_n))
  beta_n_t = beta_n_bar * exp((-(vT - V_n)) / K_beta_n)
  h_K_inf_t = 1 / (1 + exp((vT - V_h_K_inf) / A_h_K_inf))
  tau_h_K_t = 1 * exp((-(vT + 40)) / 25.75)
  d(n_t)/dtime = alpha_n_t * (1 - n_t) - beta_n_t * n_t
  d(h_K_t)/dtime = (h_K_inf_t - h_K_t) / tau_h_K_t
  g_DR_t = g_K_bar * n_t^4 * h_K_t
  I_DR_t = 0 * eta_DR * g_DR_t * J_K_t / 50
Component t_Na_channel
  values: m_t = 0.0404575, h_t = 0.455242, S_t = 0.541026
  alpha_h_t = alpha_h_bar * exp((-(vT - V_h)) / K_alpha_h)
  beta_h_t = beta_h_bar / (1 + exp((-(vT - V_h)) / K_beta_h))
  alpha_m_t = alpha_m_bar * (vT - V_m) / (1 - exp((-(vT - V_m)) / K_alpha_m))
  beta_m_t = beta_m_bar * exp((-(vT - V_m)) / K_beta_m)
  S_inf_t = 1 / (1 + exp((vT - V_S_inf) / A_S_inf))
  tau_S_t = 8571 / (0.2 + 5.65 * ((vT + V_tau) / 100)^2)
  J_Na_t = vT * (Na_i - Na_t * exp((-1) * FF * vT / (RR * TT))) / (1 - exp((-1) * FF * vT / (RR * TT)))
  d(m_t)/dtime = alpha_m_t * (1 - m_t) - beta_m_t * m_t
  d(h_t)/dtime = alpha_h_t * (1 - h_t) - beta_h_t * h_t
  d(S_t)/dtime = (S_inf_t - S_t) / tau_S_t
  g_Na_t = g_Na_bar * m_t^3 * h_t * S_t
  I_Na_t = 0 * eta_Na * g_Na_t * J_Na_t / 75
Component t_NaK_channel
  sig_t = 1 / 7 * (exp(Na_t / 67.3) - 1)
  f1_t = (1 + 0.12 * exp((-0.1) * vT * FF / (RR * TT)) + 0.04 * sig_t * exp((-vT) * FF / (RR * TT)))^(-1)
  I_NaK_bar_t = FF * J_NaK_bar / ((1 + K_m_K / K_t)^2 * (1 + K_m_Na / Na_i)^3)
  I_NaK_t = 0 * eta_NaK * I_NaK_bar_t * f1_t
Component t_Ca_channel
  values: g_Ca0_t = 0 milliS per cm2, E_Ca = 50 millivolt, d_t = 0.00804834
  d_t_infinity = 1 / (1 + exp((-24.6 - vT) / 11.3))
  tau_d_t = 80 * 1 / cosh((-0.031) * (vT + 37.1))
  alpha_d_t = d_t_infinity / tau_d_t
  beta_d_t = (1 - d_t_infinity) / tau_d_t
  d(d_t)/dtime = alpha_d_t * (1 - d_t) - beta_d_t * d_t
  g_Ca_t = g_Ca0_t * vT * 1 / (exp(0.117 * vT) - 1)
  I_Ca_t = 0 * g_Ca_t * d_t^2 * (vT - E_Ca)
Component t_Ca_background
  values: g_bca_t = 0.00025 milliS per cm2
  I_bCa_t = 0 * g_bca_t * (vT - E_Ca)
Component t_Na_Ca_exchanger
  values: k_NaCa = 1e-05 microA per cm2, n_NaCa = 3, d_NaCa = 0, gamma = 0.2, Ca_o = 2 milliM
  I_NaCa_t = 0 * k_NaCa * (exp(gamma * (n_NaCa - 2) * vT * FF / (RR * TT)) * Na_i^n_NaCa * Ca_o - exp((gamma - 1) * (n_NaCa - 2) * vT * FF / (RR * TT)) * Na_e^n_NaCa * Ca_1 / 1000) / ((1 + d_NaCa * (Ca_1 / 1000 * Na_e^n_NaCa + Ca_o * Na_i^n_NaCa)) * (1 + Ca_1 / (1000 * 0.0069)))
Component t_Ca_pump
  values: i_CaP_max = 0.009509 microA per cm2, k_CaP = 0.0002 milliM
  I_pCa_t = 0 * i_CaP_max * Ca_1 / 1000 / (Ca_1 / 1000 + k_CaP)
Component sternrios
  values: O_0 = 1.7247e-06, O_1 = 6.50397e-06, O_2 = 9.19759e-06, O_3 = 5.78079e-06, O_4 = 1.36248e-06, k_L = 0.002 per millisecond, k_Lm = 1000 per millisecond, f = 0.2, alpha1 = 0.2 per millisecond, K = 4.5 millivolt, Vbar = -20 millivolt, C_0 = 0.862351, C_1 = 0.130079, C_2 = 0.00735807, C_3 = 0.000184985, C_4 = 1.74398e-06
  k_C = 0.5 * alpha1 * exp((vT - Vbar) / (8 * K))
  k_Cm = 0.5 * alpha1 * exp((Vbar - vT) / (8 * K))
  d(C_0)/dtime = (-k_L) * C_0 + k_Lm * O_0 + (-4) * k_C * C_0 + k_Cm * C_1
  d(O_0)/dtime = k_L * C_0 + (-k_Lm) * O_0 + (-4) * k_C * O_0 / f + f * k_Cm * O_1
  d(C_1)/dtime = 4 * k_C * C_0 + (-k_Cm) * C_1 + (-k_L) * C_1 / f + f * k_Lm * O_1 + (-3) * k_C * C_1 + 2 * k_Cm * C_2
  d(O_1)/dtime = k_L * C_1 / f + (-k_Lm) * f * O_1 + 4 * k_C * O_0 / f + (-f) * k_Cm * O_1 + (-3) * k_C * O_1 / f + 2 * f * k_Cm * O_2
  d(C_2)/dtime = 3 * k_C * C_1 + (-2) * k_Cm * C_2 + (-k_L) * C_2 / f^2 + f^2 * k_Lm * O_2 + (-2) * k_C * C_2 + 3 * k_Cm * C_3
  d(O_2)/dtime = 3 * k_C * O_1 / f + (-2) * f * k_Cm * O_2 + k_L * C_2 / f^2 + (-k_Lm) * f^2 * O_2 + (-2) * k_C * O_2 / f + 3 * f * k_Cm * O_3
  d(C_3)/dtime = 2 * k_C * C_2 + (-3) * k_Cm * C_3 + (-k_L) * C_3 / f^3 + k_Lm * f^3 * O_3 + (-k_C) * C_3 + 4 * k_Cm * C_4
  d(O_3)/dtime = k_L * C_3 / f^3 + (-k_Lm) * f^3 * O_3 + 2 * k_C * O_2 / f + (-3) * k_Cm * f * O_3 + (-k_C) * O_3 / f + 4 * f * k_Cm * O_4
  d(C_4)/dtime = k_C * C_3 + (-4) * k_Cm * C_4 + (-k_L) * C_4 / f^4 + k_Lm * f^4 * O_4
  d(O_4)/dtime = k_C * O_3 / f + (-4) * f * k_Cm * O_4 + k_L * C_4 / f^4 + (-k_Lm) * f^4 * O_4
Component razumova
  values: nu_SR = 4.875 micromolar per millisecond micrometre3, K_SR = 1 micromolar, L_e = 2e-05 micrometre3 per millisecond, tau_R = 0.75 micrometre3 per millisecond, tau_SR_R = 0.75 micrometre3 per millisecond, L_x = 1.1 micrometre, R_R = 0.5 micrometre, SR_fract = 0.05, k_T_on = 0.04425 per micromolar per millisecond, k_T_off = 0.115 per millisecond, T_tot = 140 micromolar, k_P_on = 0.0417 per micromolar per millisecond, k_P_off = 0.0005 per millisecond, P_tot = 1500 micromolar, k_Mg_on = 3.3e-05 per micromolar per millisecond, k_Mg_off = 0.003 per millisecond, k_Cs_on = 4e-06 per micromolar per millisecond, k_Cs_off = 0.005 per millisecond, Cs_tot = 31000 micromolar, k_CATP_on = 0.15 per micromolar per millisecond, k_CATP_off = 30 per millisecond, k_MATP_on = 0.0015 per micromolar per millisecond, k_MATP_off = 0.15 per millisecond, tau_ATP = 0.375 micrometre3 per millisecond, tau_Mg = 1.5 micrometre3 per millisecond, k_0_on = 0 per millisecond, k_0_off = 0.15 per millisecond, k_Ca_on = 0.15 per millisecond, k_Ca_off = 0.05 per millisecond, f_o = 1.5 per millisecond, f_p = 15 per millisecond, h_o = 0.24 per millisecond, h_p = 0.18 per millisecond, g_o = 0.12 per millisecond, b_p = 2.867e-05 per millisecond, k_p = 3.62e-06 micrometre3 per millisecond, A_p = 1 per milliM3 per millisecond, B_p = 0.0001 per milliM2 per millisecond, PP = 6 milliM2, Ca_1 = 0.313818 micromolar, Ca_SR1 = 201.459 micromolar, Ca_2 = 0.0717221 micromolar, Ca_SR2 = 201.889 micromolar, Ca_T_2 = 3.7354 micromolar, Ca_P1 = 1053.78 micromolar, Ca_P2 = 525.832 micromolar, Mg_P1 = 405.955 micromolar, Mg_P2 = 886.273 micromolar, Ca_Cs1 = 4302.68 micromolar, Ca_Cs2 = 4310.58 micromolar, Ca_ATP1 = 0.662944 micromolar, Ca_ATP2 = 0.287943 micromolar, Mg_ATP1 = 7212.85 micromolar, Mg_ATP2 = 7212.86 micromolar, ATP1 = 786.491 micromolar, ATP2 = 786.855 micromolar, Mg1 = 916.676 micromolar, Mg2 = 916.673 micromolar, Ca_CaT2 = 0.0540922 micromolar, D_0 = 0.0161081 micromolar, D_1 = 0.0214551 micromolar, D_2 = 0.0495875 micromolar, A_1 = 0.00492722 micromolar, A_2 = 0.00394178 micromolar, P = 0.0166815 milliM, P_SR = 0.0167117 milliM, P_C_SR = 4.74748e-320 milliM, i2 = 300 micrometre3 per millisecond
  V_o = 0.95 * L_x * pi * R_R^2
  V_1 = 0.01 * V_o
  V_2 = 0.99 * V_o
  V_SR = SR_fract * L_x * pi * R_R^2
  V_SR1 = 0.01 * V_SR
  V_SR2 = 0.99 * V_SR
  T_0 = T_tot + -Ca_T_2 + -Ca_CaT2 + -D_0 + -D_1 + -D_2 + -A_1 + -A_2
  d(Ca_1)/dtime = i2 * (O_0 + O_1 + O_2 + O_3 + O_4) * (Ca_SR1 - Ca_1) / V_1 - nu_SR * Ca_1 / (Ca_1 + K_SR) / V_1 + L_e * (Ca_SR1 - Ca_1) / V_1 + (-tau_R) * (Ca_1 - Ca_2) / V_1 + -(k_P_on * Ca_1 * (P_tot + -Ca_P1 + -Mg_P1) + (-k_P_off) * Ca_P1) + -(k_CATP_on * Ca_1 * ATP1 + (-k_CATP_off) * Ca_ATP1) + (I_Ca_t + I_bCa_t + I_pCa_t + (-2) * I_NaCa_t) / (FF * tsi)
  d(Ca_SR1)/dtime = (-i2) * (O_0 + O_1 + O_2 + O_3 + O_4) * (Ca_SR1 - Ca_1) / V_SR1 + nu_SR * Ca_1 / (Ca_1 + K_SR) / V_SR1 + (-L_e) * (Ca_SR1 - Ca_1) / V_SR1 + (-tau_SR_R) * (Ca_SR1 - Ca_SR2) / V_SR1 + -(k_Cs_on * Ca_SR1 * (Cs_tot - Ca_Cs1) + (-k_Cs_off) * Ca_Cs1)
  d(Ca_2)/dtime = (-nu_SR) * Ca_2 / (Ca_2 + K_SR) / V_2 + L_e * (Ca_SR2 + -Ca_2) / V_2 + tau_R * (Ca_1 - Ca_2) / V_2 + -(k_T_on * Ca_2 * T_0 + (-k_T_off) * Ca_T_2 + k_T_on * Ca_2 * Ca_T_2 + (-k_T_off) * Ca_CaT2 + k_T_on * Ca_2 * D_0 + (-k_T_off) * D_1 + k_T_on * Ca_2 * D_1 + (-k_T_off) * D_2) + -(k_P_on * Ca_2 * (P_tot + -Ca_P2 + -Mg_P2) + (-k_P_off) * Ca_P2) + -(k_CATP_on * Ca_2 * ATP2 + (-k_CATP_off) * Ca_ATP2) + (-f_T) * (I_Ca_t + I_bCa_t + I_pCa_t + (-2) * I_NaCa_t) / (FF * tsi) - (I_Ca + I_bCa + I_pCa + (-2) * I_NaCa) / (FF * tsi2)
  Piecewise_Val_1 = {1 if P_SR * 0.001 / 1 * Ca_SR2 - PP > 0; otherwise 0}
  Piecewise_Val_2 = {1 if PP - P_SR * 0.001 / 1 * Ca_SR2 > 0; otherwise 0}
  d(Ca_SR2)/dtime = nu_SR * Ca_2 / (Ca_2 + K_SR) / V_SR2 + (-L_e) * (Ca_SR2 + -Ca_2) / V_SR2 + tau_SR_R * (Ca_SR1 + -Ca_SR2) / V_SR2 + -(k_Cs_on * Ca_SR2 * (Cs_tot + -Ca_Cs2) + (-k_Cs_off) * Ca_Cs2) - 1000 / 1 * (A_p * (P_SR * 0.001 / 1 * Ca_SR2 - PP) * Piecewise_Val_1 * 0.001 / 1 * P_SR * Ca_SR2 - B_p * P_C_SR * (PP - P_SR * 0.001 / 1 * Ca_SR2) * Piecewise_Val_2)
  d(Ca_T_2)/dtime = k_T_on * Ca_2 * T_0 + (-k_T_off) * Ca_T_2 + (-k_T_on) * Ca_2 * Ca_T_2 + k_T_off * Ca_CaT2 + (-k_0_on) * Ca_T_2 + k_0_off * D_1
  d(Ca_P1)/dtime = k_P_on * Ca_1 * (P_tot + -Ca_P1 + -Mg_P1) + (-k_P_off) * Ca_P1
  d(Ca_P2)/dtime = k_P_on * Ca_2 * (P_tot + -Ca_P2 + -Mg_P2) + (-k_P_off) * Ca_P2
  d(Mg_P1)/dtime = k_Mg_on * (P_tot + -Ca_P1 + -Mg_P1) * Mg1 + (-k_Mg_off) * Mg_P1
  d(Mg_P2)/dtime = k_Mg_on * (P_tot + -Ca_P2 + -Mg_P2) * Mg2 + (-k_Mg_off) * Mg_P2
  d(Ca_Cs1)/dtime = k_Cs_on * Ca_SR1 * (Cs_tot + -Ca_Cs1) + (-k_Cs_off) * Ca_Cs1
  d(Ca_Cs2)/dtime = k_Cs_on * Ca_SR2 * (Cs_tot + -Ca_Cs2) + (-k_Cs_off) * Ca_Cs2
  d(Ca_ATP1)/dtime = k_CATP_on * Ca_1 * ATP1 + (-k_CATP_off) * Ca_ATP1 + (-tau_ATP) * (Ca_ATP1 + -Ca_ATP2) / V_1
  d(Ca_ATP2)/dtime = k_CATP_on * Ca_2 * ATP2 + (-k_CATP_off) * Ca_ATP2 + tau_ATP * (Ca_ATP1 + -Ca_ATP2) / V_2
  d(Mg_ATP1)/dtime = k_MATP_on * Mg1 * ATP1 + (-k_MATP_off) * Mg_ATP1 + (-tau_ATP) * (Mg_ATP1 + -Mg_ATP2) / V_1
  d(Mg_ATP2)/dtime = k_MATP_on * Mg2 * ATP2 + (-k_MATP_off) * Mg_ATP2 + tau_ATP * (Mg_ATP1 + -Mg_ATP2) / V_2
  d(ATP1)/dtime = -(k_CATP_on * Ca_1 * ATP1 + (-k_CATP_off) * Ca_ATP1) + -(k_MATP_on * Mg1 * ATP1 + (-k_MATP_off) * Mg_ATP1) + (-tau_ATP) * (ATP1 + -ATP2) / V_1
  d(ATP2)/dtime = -(k_CATP_on * Ca_2 * ATP2 + (-k_CATP_off) * Ca_ATP2) + -(k_MATP_on * Mg2 * ATP2 + (-k_MATP_off) * Mg_ATP2) + tau_ATP * (ATP1 + -ATP2) / V_2
  d(Mg1)/dtime = -(k_Mg_on * (P_tot + -Ca_P1 + -Mg_P1) * Mg1 + (-k_Mg_off) * Mg_P1) + -(k_MATP_on * Mg1 * ATP1 + (-k_MATP_off) * Mg_ATP1) + (-tau_Mg) * (Mg1 + -Mg2) / V_1
  d(Mg2)/dtime = -(k_Mg_on * (P_tot + -Ca_P2 + -Mg_P2) * Mg2 + (-k_Mg_off) * Mg_P2) + -(k_MATP_on * Mg2 * ATP2 + (-k_MATP_off) * Mg_ATP2) + tau_Mg * (Mg1 + -Mg2) / V_2
  d(Ca_CaT2)/dtime = k_T_on * Ca_2 * Ca_T_2 + (-k_T_off) * Ca_CaT2 + (-k_Ca_on) * Ca_CaT2 + k_Ca_off * D_2
  d(D_0)/dtime = (-k_T_on) * Ca_2 * D_0 + k_T_off * D_1 + k_0_on * T_0 + (-k_0_off) * D_0
  d(D_1)/dtime = k_T_on * Ca_2 * D_0 + (-k_T_off) * D_1 + k_0_on * Ca_T_2 + (-k_0_off) * D_1 + (-k_T_on) * Ca_2 * D_1 + k_T_off * D_2
  d(D_2)/dtime = k_T_on * Ca_2 * D_1 + (-k_T_off) * D_2 + k_Ca_on * Ca_CaT2 + (-k_Ca_off) * D_2 + (-f_o) * D_2 + f_p * A_1 + g_o * A_2
  d(A_1)/dtime = f_o * D_2 + (-f_p) * A_1 + h_p * A_2 + (-h_o) * A_1
  d(A_2)/dtime = (-h_p) * A_2 + h_o * A_1 + (-g_o) * A_2
  d(P)/dtime = 0.001 / 1 * (h_o * A_1 - h_p * A_2) + (-1) * b_p * P + (-1) * k_p * (P - P_SR) / V_2
  d(P_SR)/dtime = k_p * (P - P_SR) / V_SR2 - 1 * (A_p * (P_SR * 0.001 / 1 * Ca_SR2 - PP) * Piecewise_Val_1 * 0.001 / 1 * P_SR * Ca_SR2 - B_p * P_C_SR * (PP - P_SR * 0.001 / 1 * Ca_SR2) * Piecewise_Val_2)
  d(P_C_SR)/dtime = 1 * (A_p * (P_SR * 0.001 / 1 * Ca_SR2 - PP) * Piecewise_Val_1 * 0.001 / 1 * P_SR * Ca_SR2 - B_p * P_C_SR * (PP - P_SR * 0.001 / 1 * Ca_SR2) * Piecewise_Val_2)

This is A mathematical model of fatigue in skeletal muscle force contraction (CellML model, repository Biosimulant/models).

Publication: PMID 18080210

This cellML model is known to run in OpenCell, JSIM and COR to recreate the published results. The units have been checked in COR and they are consistent in as much as they are known to be equivalent. This particular version of the CellML model represents fast twitch muscle.
Abstract: The ability for muscle to repeatedly generate force is limited by fatigue. The cellular mechanisms behind muscle fatigue are complex and potentially include breakdown at many points along the excitation
The original paper reference is cited below:
A mathematical model of fatigue in skeletal muscle force contraction, Paul R. Shorten, Paul OJournal of Muscle Research and Cell Motility, 28, 293-313. PubMed ID: 18080210